Typical MAPK signaling pathway
Typical Cell Signaling Response to Ionizing Radiation: DNA Damage and Extranuclear Damage. Hui Yu. Chin J Cancer Res. 2012 Jun;24(2):83-89. PMC3555267, F2

Text mining of the figure suggests these Homo sapiens genes: RHO, ELK1, MAPKAPK2
